Pathway: ubiquinone biosynthesis
Organism: Shewanella sp. (strain MR-4)

Class: Cofactor biosynthesis

Member: 4-hydroxybenzoate octaprenyltransferase, gene ubiA (Shewmr4_0474), UniProt Q0HN13, EC 2.5.1.39
  all-trans-octaprenyl diphosphate + 4-hydroxybenzoate = 4-hydroxy-3-(all-trans-octaprenyl)benzoate + diphosphate [RHEA:27782]
  Cofactors: Mg(2+)
  Location: Cell inner membrane; Multi-pass membrane protein
  Function: Catalyzes the prenylation of para-hydroxybenzoate (PHB) with an all-trans polyprenyl group. Mediates the second step in the final reaction sequence of ubiquinone-8 (UQ-8) biosynthesis, which is the condensation of the polyisoprenoid side chain with PHB, generating the first membrane-bound Q intermediate 3-octaprenyl-4-hydroxybenzoate.
  Evidence for the pathway: by sequence model
Member: Probable chorismate pyruvate-lyase, gene ubiC (Shewmr4_0126), UniProt Q0HP10, EC 4.1.3.40
  chorismate = 4-hydroxybenzoate + pyruvate [RHEA:16505]
  Location: Cytoplasm
  Function: Removes the pyruvyl group from chorismate, with concomitant aromatization of the ring, to provide 4-hydroxybenzoate (4HB) for the ubiquinone pathway.
  Evidence for the pathway: by sequence model
Member: 3-octaprenyl-4-hydroxybenzoate carboxy-lyase, gene ubiD (Shewmr4_0506), UniProt Q0HMY1, EC 4.1.1.98
  a 4-hydroxy-3-(all-trans-polyprenyl)benzoate + H(+) = a 2-(all-trans-polyprenyl)phenol + CO2 [RHEA:41680]
  Cofactors: prenylated FMN, Mn(2+)
  Location: Cell membrane; Peripheral membrane protein
  Evidence for the pathway: by sequence model
Member: Ubiquinone/menaquinone biosynthesis C-methyltransferase UbiE, gene ubiE (Shewmr4_3551), UniProt Q0HEA1, EC 2.1.1.163, 2.1.1.201
  a 2-demethylmenaquinol + S-adenosyl-L-methionine = a menaquinol + S-adenosyl-L-homocysteine + H(+) [RHEA:42640]
  a 2-methoxy-6-(all-trans-polyprenyl)benzene-1,4-diol + S-adenosyl-L-methionine = a 5-methoxy-2-methyl-3-(all-trans-polyprenyl)benzene-1,4-diol + S-adenosyl-L-homocysteine + H(+) [RHEA:28286]
  Function: Methyltransferase required for the conversion of demethylmenaquinol (DMKH2) to menaquinol (MKH2) and the conversion of 2-polyprenyl-6-methoxy-1,4-benzoquinol (DDMQH2) to 2-polyprenyl-3-methyl-6-methoxy-1,4-benzoquinol (DMQH2).
  Evidence for the pathway: by sequence model
Member: Ubiquinone biosynthesis O-methyltransferase, gene ubiG (Shewmr4_1918), UniProt Q0HIX5, EC 2.1.1.222, 2.1.1.64
  a 3-demethylubiquinol + S-adenosyl-L-methionine = a ubiquinol + S-adenosyl-L-homocysteine + H(+) [RHEA:44380]
  a 3-(all-trans-polyprenyl)benzene-1,2-diol + S-adenosyl-L-methionine = a 2-methoxy-6-(all-trans-polyprenyl)phenol + S-adenosyl-L-homocysteine + H(+) [RHEA:31411]
  Evidence for the pathway: by sequence model
Regulator: Probable protein kinase UbiB, gene ubiB (Shewmr4_3553), UniProt Q0HE99, EC 2.7.-.-
  Location: Cell inner membrane; Multi-pass membrane protein
  Function: Is probably a protein kinase regulator of UbiI activity which is involved in aerobic coenzyme Q (ubiquinone) biosynthesis.
